MNXR155282: CDP-choline: diacylglycerol choline phosphotransferase (18:0/16:1(9Z))

Reaction: 1,2-Diacyl-sn-glycerol(18:0/16:1(9Z)) + CDP-choline = Phosphatidylcholine(18:0/16:1(9Z)) + CMP
Not balanced or not checked.
Compounds:
- 1,2-Diacyl-sn-glycerol(18:0/16:1(9Z)) (MNXM1091534; biggM:12dgr1801619Z)
- CDP-choline (MNXM1103046; chebi:58779), C14H25N4O11P2, charge -1, SMILES C[N+](C)(C)CCOP(=O)([O-])OP(=O)([O-])OC[C@H]1O[C@@H](N2C=CC(N)=NC2=O)[C@H](O)[C@@H]1O
- Phosphatidylcholine(18:0/16:1(9Z)) (MNXM1093750; biggM:pc1801619Z)
- CMP (MNXM1103302; chebi:60377), C9H12N3O8P, charge -2, SMILES NC1=NC(=O)N([C@@H]2O[C@H](COP(=O)([O-])[O-])[C@@H](O)[C@H]2O)C=C1

The same reaction in each source database:
- BiGG CHOPT_STC_HDE_c (CDP-choline: diacylglycerol choline phosphotransferase (18:0/16:1(9Z))): CMP C9H12N3O8P + H+ + Phosphatidylcholine(18:0/16:1(9Z)) = CDPcholine C14H25N4O11P2 + 1,2-Diacyl-sn-glycerol(18:0/16:1(9Z))
